Gprc5b (MGI:MGI:1927596)
Organism: Mus musculus
Type: Gene Ontology causal activity model

Annotated activities:
- Gprc5b acts causally upstream of or within positive regulation of protein phosphorylation [PMID 23169819]
- Gprc5b acts causally upstream of or within locomotory behavior [PMID 21840300]
- Gprc5b acts causally upstream of or within positive regulation of protein kinase activity (input Fyn) [PMID 23169819]
- Gprc5b acts causally upstream of or within positive regulation of neuron projection development [PMID 20436672]
- Gprc5b acts causally upstream of or within glucose homeostasis [PMID 23169819]
- Gprc5b has protein kinase activator activity [GO_REF:0000008]
- Gprc5b has protein kinase binding [GO_REF:0000008]
- Gprc5b has protein kinase inhibitor activity; occurs in membrane raft [PMID 23169819]
Other statements:
- Gprc5b (located in membrane raft) [PMID 23169819]
- Gprc5b (located in plasma membrane) [PMID 20436672]